# RHO (rhodopsin)

Organism: Homo sapiens
Source: PhosphoSitePlus regulatory sites

Modified sites with a known effect (2):
- T336 phosphorylation: GDDEASAtVSKTETS | function: molecular association, regulation | protein binding: ARRB1 (induced) | PMID 28753425
- S338 phosphorylation: DEASATVsKTETSQV | function: molecular association, regulation | protein binding: ARRB1 (induced) | PMID 28753425

Protein type: GPCR, family 1; Membrane protein, integral; Membrane protein, multi-pass; Receptor, GPCR
UniProt: P08100
